MNXR168373: reaction in the MetaNetX namespace

Reaction: 3-oxohexadecanoyl-[ACP] + CO2 + CoA = tetradecanoyl-CoA + carboxyacetyl-[acyl-carrier protein]
Not balanced or not checked.
Compounds:
- 3-oxohexadecanoyl-[ACP] (MNXM1091259; rheaG:9649)
- CO2 (MNXM13; chebi:16526), CO2, charge 0, SMILES O=C=O
- CoA (MNXM727276; chebi:57287), C21H32N7O16P3S, charge -4, SMILES CC(C)(COP(=O)([O-])OP(=O)([O-])OC[C@H]1O[C@@H](N2C=NC3=C2N=CN=C3N)[C@H](O)[C@@H]1OP(=O)([O-])[O-])[C@@H](O)C(=O)NCCC(=O)NCCS
- tetradecanoyl-CoA (MNXM1104283; chebi:57385), C35H58N7O17P3S, charge -4, SMILES CCCCCCCCCCCCCC(=O)SCCNC(=O)CCNC(=O)[C@H](O)C(C)(C)COP(=O)([O-])OP(=O)([O-])OC[C@H]1O[C@@H](N2C=NC3=C2N=CN=C3N)[C@H](O)[C@@H]1OP(=O)([O-])[O-]
- carboxyacetyl-[acyl-carrier protein] (MNXM731937; chebi:17330), C3H3O3S*, charge 0, SMILES [*]SC(=O)CC(=O)O

The same reaction in each source database:
- Rhea 43644: tetradecanoyl-CoA + malonyl-[ACP] + H(+) = 3-oxohexadecanoyl-[ACP] + CO2 + CoA
